Curated chemical-gene interactions, Comparative Toxicogenomics Database
Organism: organism not stated

The compound results in decreased activity of protein:
- GSK3B (PMID 31944254)

Compound: TWS 119 (MeSH C547688)
